Pathway figure: Alternative biosynthetic pathway for the brevianamides
Paper: Fungal Origins of the Bicyclo[2.2.2]diazaoctane Ring System of Prenylated Indole Alkaloids. Jennifer M. Finefield, et al. J Nat Prod. ;75(4):812-833. PMC3485739, S6
